4-hydroxybenzoic acid
Mus musculus, Comparative Toxicogenomics Database, MeSH C038193

Interactions in context:
- 4-hydroxybenzoic acid inhibits the reaction [lipopolysaccharide, E coli O55-B5 results in increased expression of CASP1 mRNA] (PMID 39389441)
- 4-hydroxybenzoic acid promotes the reaction [3-(5-(4-(cyclopentyloxy)-2-hydroxybenzoyl)-2-((3-hydroxy-1,2-benzisoxazol-6-yl)methoxy)phenyl)propionic acid inhibits the reaction [lipopolysaccharide, E coli O55-B5 results in increased expression of CASP1 mRNA]] (PMID 39389441)
- 4-hydroxybenzoic acid affects the reaction [lipopolysaccharide, E coli O55-B5 affects the expression of CD14 mRNA] (PMID 39389441)
- 4-hydroxybenzoic acid affects the reaction [lipopolysaccharide, E coli O55-B5 affects the cleavage of GSDMD protein] (PMID 39389441)
- 4-hydroxybenzoic acid inhibits the reaction [[Nigericin co-treated with lipopolysaccharide, E coli O55-B5] results in increased cleavage of GSDMD protein] (PMID 39389441)
- [5-(3-(4-(4-benzylpiperazin-1-yl)-N-(4-phenylthiazol-2-yl))propanamide co-treated with 4-hydroxybenzoic acid] inhibits the reaction [[Nigericin co-treated with lipopolysaccharide, E coli O55-B5] results in increased cleavage of GSDMD protein] (PMID 39389441)
- 4-hydroxybenzoic acid affects the reaction [lipopolysaccharide, E coli O55-B5 affects the expression of IL1B mRNA] (PMID 39389441)
- 4-hydroxybenzoic acid affects the reaction [lipopolysaccharide, E coli O55-B5 affects the expression of IL1B protein] (PMID 39389441)
- [4-hydroxybenzoic acid co-treated with 5-(3-(4-(4-benzylpiperazin-1-yl)-N-(4-phenylthiazol-2-yl))propanamide] inhibits the reaction [[Nigericin co-treated with lipopolysaccharide, E coli O55-B5] results in increased expression of IL1B mRNA] (PMID 39389441)
- 4-hydroxybenzoic acid inhibits the reaction [lipopolysaccharide, E coli O55-B5 results in increased expression of IL1B mRNA] (PMID 39389441)
- 4-hydroxybenzoic acid inhibits the reaction [[Nigericin co-treated with lipopolysaccharide, E coli O55-B5] results in increased expression of IL1B mRNA] (PMID 39389441)
- 4-hydroxybenzoic acid inhibits the reaction [[Nigericin co-treated with lipopolysaccharide, E coli O55-B5] results in increased secretion of IL1B protein] (PMID 39389441)
- 4-hydroxybenzoic acid promotes the reaction [3-(5-(4-(cyclopentyloxy)-2-hydroxybenzoyl)-2-((3-hydroxy-1,2-benzisoxazol-6-yl)methoxy)phenyl)propionic acid inhibits the reaction [lipopolysaccharide, E coli O55-B5 results in increased expression of IL1B mRNA]] (PMID 39389441)
- [5-(3-(4-(4-benzylpiperazin-1-yl)-N-(4-phenylthiazol-2-yl))propanamide co-treated with 4-hydroxybenzoic acid] inhibits the reaction [[Nigericin co-treated with lipopolysaccharide, E coli O55-B5] results in increased secretion of IL1B protein] (PMID 39389441)
- 4-hydroxybenzoic acid affects the reaction [lipopolysaccharide, E coli O55-B5 affects the expression of IL6 mRNA] (PMID 39389441)
- 4-hydroxybenzoic acid inhibits the reaction [lipopolysaccharide, E coli O55-B5 results in increased phosphorylation of JUN protein] (PMID 39389441)
- 4-hydroxybenzoic acid affects the reaction [3-(5-(4-(cyclopentyloxy)-2-hydroxybenzoyl)-2-((3-hydroxy-1,2-benzisoxazol-6-yl)methoxy)phenyl)propionic acid affects the reaction [lipopolysaccharide, E coli O55-B5 affects the expression of LY96 mRNA]] (PMID 39389441)
- 4-hydroxybenzoic acid affects the reaction [lipopolysaccharide, E coli O55-B5 affects the expression of LY96 mRNA] (PMID 39389441)
- 4-hydroxybenzoic acid inhibits the reaction [SPI1 protein binds to LY96 promoter] (PMID 39389441)
- 4-hydroxybenzoic acid inhibits the reaction [lipopolysaccharide, E coli O55-B5 results in increased expression of NLRP3 mRNA] (PMID 39389441)
- 4-hydroxybenzoic acid promotes the reaction [3-(5-(4-(cyclopentyloxy)-2-hydroxybenzoyl)-2-((3-hydroxy-1,2-benzisoxazol-6-yl)methoxy)phenyl)propionic acid inhibits the reaction [lipopolysaccharide, E coli O55-B5 results in increased expression of NLRP3 mRNA]] (PMID 39389441)
- 4-hydroxybenzoic acid affects the reaction [lipopolysaccharide, E coli O55-B5 affects the phosphorylation of RELA protein] (PMID 39389441)
- 4-hydroxybenzoic acid inhibits the reaction [lipopolysaccharide, E coli O55-B5 results in increased phosphorylation of RELA protein] (PMID 39389441)
- 4-hydroxybenzoic acid inhibits the reaction [SPI1 protein binds to TLR4 promoter] (PMID 39389441)
- 3-(5-(4-(cyclopentyloxy)-2-hydroxybenzoyl)-2-((3-hydroxy-1,2-benzisoxazol-6-yl)methoxy)phenyl)propionic acid affects the reaction [4-hydroxybenzoic acid affects the reaction [lipopolysaccharide, E coli O55-B5 affects the expression of TLR4 mRNA]] (PMID 39389441)
- 4-hydroxybenzoic acid affects the reaction [lipopolysaccharide, E coli O55-B5 affects the expression of TLR4 mRNA] (PMID 39389441)
- 4-hydroxybenzoic acid affects the reaction [lipopolysaccharide, E coli O55-B5 affects the expression of TNF mRNA] (PMID 39389441)

Effects on cell and tissue processes:
- 4-hydroxybenzoic acid inhibits the reaction [[[Nigericin co-treated with lipopolysaccharide, E coli O55-B5] results in increased nuclear speck organization] which results in increased abundance of PYCARD protein], in Bone Marrow, Macrophages (PMID 39389441)
- 4-hydroxybenzoic acid inhibits the reaction [[Nigericin co-treated with lipopolysaccharide, E coli O55-B5] results in increased pyroptosis], in Bone Marrow, Macrophages (PMID 39389441)
- [5-(3-(4-(4-benzylpiperazin-1-yl)-N-(4-phenylthiazol-2-yl))propanamide co-treated with 4-hydroxybenzoic acid] inhibits the reaction [[Nigericin co-treated with lipopolysaccharide, E coli O55-B5] results in increased pyroptosis], in Bone Marrow, Macrophages (PMID 39389441)
- 4-hydroxybenzoic acid inhibits the reaction [[lipopolysaccharide, E coli O55-B5 affects reactive oxygen species metabolic process] which results in increased abundance of Reactive Oxygen Species], in Bone Marrow, Macrophages, Intracellular Space (PMID 39389441)
- 4-hydroxybenzoic acid affects the reaction [[lipopolysaccharide, E coli O55-B5 affects ubiquinone metabolic process] which affects the abundance of coenzyme Q10], in Lung (PMID 39389441)
- 4-hydroxybenzoic acid affects the reaction [[lipopolysaccharide, E coli O55-B5 affects ubiquinone metabolic process] which affects the abundance of coenzyme Q10], in Serum (PMID 39389441)
- 4-hydroxybenzoic acid affects the reaction [[lipopolysaccharide, E coli O55-B5 affects ubiquinone metabolic process] which affects the abundance of coenzyme Q10], in Bone Marrow, Macrophages, Intracellular Space (PMID 39389441)
